Organism: Bacteroides thetaiotaomicron VPI-5482
EC: 2.6.1.52
Specific function: Catalyzes the reversible conversion of 3-phosphohydroxypyruvate to phosphoserine and of 3-hydroxy-2-oxo-4-phosphonooxybutanoate to phosphohydroxythreonine.
Domains: Aminotran_5 (PF00266)

Reactions:
reaction R04173 (experimental data)
O-Phospho-4-hydroxy-L-threonine + Oxoglutaric acid = 2-Oxo-3-hydroxy-4-phosphobutanoic acid + Glutamic acid (experimental data; R05085)

Associated metabolites:
D-Erythrose

Pathways:
Biosynthesis of amino acids (map01230); Biosynthesis of cofactors (map01240); Biosynthesis of secondary metabolites (map01110); Carbon metabolism (map01200); Cysteine and methionine metabolism (map00270); Glycine, serine and threonine metabolism (map00260); L-serine biosynthesis; Methane metabolism (map00680); Microbial metabolism in diverse environments (map01120); pyridoxine 5'-phosphate biosynthesis; Vitamin B6 metabolism (map00750)

Gene Ontology:
Biological process: L-serine biosynthetic process; pyridoxine biosynthetic process
Cellular component: cytoplasm
Molecular function: pyridoxal phosphate binding; O-phospho-L-serine:2-oxoglutarate aminotransferase activity

References:
PMID 12663928

Protein: Phosphoserine aminotransferase (gene SERC, UniProt Q8A8L4, HMDBP12828); also called Phosphohydroxythreonine aminotransferase, PSAT